Equation: AH2 + NH4(+) + O2 = hydroxylamine + A + H2O + H(+)
Left side:
- AH2 [hydrogen donor]: CHEBI:17499; formula H2R, charge 0; SMILES [H]*[H]
- NH4(+) [ammonium]: CHEBI:28938; formula H4N, charge 1; SMILES [NH4+]
- O2 [dioxygen]: CHEBI:15379; formula O2, charge 0; SMILES O=O
Right side:
- hydroxylamine: CHEBI:15429; formula H3NO, charge 0; SMILES NO
- A [hydrogen acceptor]: CHEBI:13193; formula R, charge 0; SMILES *
- H2O [water]: CHEBI:15377; formula H2O, charge 0; SMILES O
- H(+) [hydron]: CHEBI:15378; formula H, charge 1; SMILES [H+]
Reaction SMILES (left to right): [H]*[H].[H][N+]([H])([H])[H].O=O>>NO.*.[H]O[H].[H+]
Status: approved, chemically balanced.

Enzymes curated in Swiss-Prot (2 proteins, 1 organisms):
- Nitrosomonas europaea (strain ATCC 19718 / CIP 103999 / KCTC 2705 / NBRC 14298): amoA1 (Q04507; experimental; PMID:19453274, PMID:8468301); amoB1 (Q04508; experimental; PMID:19453274, PMID:8468301)

Literature: PMID:8085841, PMID:8941709, PMID:12209257, PMID:8468301, PMID:11004450, PMID:19453274

Enzyme classification: EC 1.14.99.39, ammonia monooxygenase
Gene Ontology function: GO:0018597 ammonia monooxygenase activity
Cross-references: MetaCyc AMONITRO-RXN; KEGG R09519
Rhea entry RHEA:27341.
